Gene cluster studied by experiment.
Organism: Pseudoalteromonas sp. S9
Genome: AH007017.2, 89-8199
Loci: chiABC
Evidence: clone and expression, enzyme activity assay
PMID: 10220172

Genes in order:

chiA, 89-3253 (+): CAZyme, CBM5 + GH18
chiB, 3497-5074 (+): CAZyme, AA10 + CBM5
chiC, 5590-8199 (+): CAZyme, CBM5 + GH18

The entry described above is chitin degradation locus of Pseudoalteromonas sp. S9 (PUL0567).